MNXR202667: reaction in the MetaNetX namespace

Reaction: acetyl-CoA (MNXM1104266) + tetrahydroanabasine (MNXM1379790) = ammodendrine (MNXM1379791) + CoA (MNXM727276)
Mass and charge balanced.
Compounds:
- acetyl-CoA (MNXM1104266; chebi:57288), C23H34N7O17P3S, charge -4, SMILES CC(=O)SCCNC(=O)CCNC(=O)[C@H](O)C(C)(C)COP(=O)([O-])OP(=O)([O-])OC[C@H]1O[C@@H](N2C=NC3=C2N=CN=C3N)[C@H](O)[C@@H]1OP(=O)([O-])[O-]
- tetrahydroanabasine (MNXM1379790; chebi:197286), C10H19N2, charge 1, SMILES C1=NCCCC1C1CCCC[NH2+]1
- ammodendrine (MNXM1379791; chebi:197287), C12H21N2O, charge 1, SMILES CC(=O)N1C=C(C2CCCC[NH2+]2)CCC1
- CoA (MNXM727276; chebi:57287), C21H32N7O16P3S, charge -4, SMILES CC(C)(COP(=O)([O-])OP(=O)([O-])OC[C@H]1O[C@@H](N2C=NC3=C2N=CN=C3N)[C@H](O)[C@@H]1OP(=O)([O-])[O-])[C@@H](O)C(=O)NCCC(=O)NCCS

The same reaction in each source database:
- Rhea 77475: tetrahydroanabasine + acetyl-CoA = ammodendrine + CoA
